Irani2015 - Genome-scale metabolic model of P.pastoris N-glycosylation (BioModels BIOMD0000001096): beta-Alanine metabolism
Organism: Komagataella pastoris
9 reactions and 6 genes.

- H2O_H2O + Oxygen_O2 + Spermine_C10H26N4 => H2O2_H2O2 + Spermidine_C7H19N3 + 3-Aminopropanal_C3H7NO in the cytosol. spermidine:oxygen oxidoreductase (spermidine-forming), no gene assigned.
- H2O_H2O + Oxygen_O2 + Spermidine_C7H19N3 => H2O2_H2O2 + 1,3-Diaminopropane_C3H10N2 + 4-Aminobutyraldehyde_C4H9NO in the cytosol. Spermidine:(acceptor) oxidoreductase, no gene assigned.
- H2O_H2O + Oxygen_O2 + 1,3-Diaminopropane_C3H10N2 => H2O2_H2O2 + NH3_H3N + 3-Aminopropanal_C3H7NO in the cytosol. primary-amine oxidase, encoded by (PAS_chr2-1_0307) or (PAS_chr4_0621) or (PAS_chr1-4_0441).
- H2O_H2O + NAD+_C21H27N7O14P2 + 3-Aminopropanal_C3H7NO => NADH_C21H29N7O14P2 + H+_H + beta-Alanine_C3H7NO2 in the cytosol. 3-aminopropanal:NAD+ oxidoreductase, no gene assigned.
- H2O_H2O + NAD+_C21H27N7O14P2 + 4-Aminobutyraldehyde_C4H9NO <=> NADH_C21H29N7O14P2 + H+_H + 4-Aminobutanoate_C4H9NO2 in the cytosol. 4-aminobutanal:NAD+ 1-oxidoreductase, no gene assigned.
- 2-Oxoglutarate_C5H6O5 + beta-Alanine_C3H7NO2 => L-Glutamate_C5H9NO4 + 3-Oxopropanoate_C3H4O3 in the cytosol. beta-alanine:2-oxoglutarate aminotransferase, encoded by (PAS_chr2-1_0107) or (PAS_chr4_0677).
- NAD+_C21H27N7O14P2 + CoA_C21H36N7O16P3S + 3-Oxopropanoate_C3H4O3 => NADH_C21H29N7O14P2 + H+_H + Acetyl-CoA_C23H38N7O17P3S + CO2_CO2 in the cytosol. 3-Oxopropanoate:NAD+ oxidoreductase (decarboxylating,, no gene assigned.
- ATP_C10H16N5O13P3 + beta-Alanine_C3H7NO2 + (R)-Pantoate_C6H12O4 => Diphosphate_H4O7P2 + AMP_C10H14N5O7P + Pantothenate_C9H17NO5 in the cytosol. (R)-Pantoate:beta-alanine ligase (AMP-forming), encoded by PAS_chr1-4_0198.
- L-Aspartate_C4H7NO4 => CO2_CO2 + beta-Alanine_C3H7NO2 in the cytosol. L-aspartate 1-carboxy-lyase (beta-alanine-forming), no gene assigned.

Genes: PAS_chr2-1_0307, PAS_chr4_0621, PAS_chr1-4_0441, PAS_chr2-1_0107, PAS_chr4_0677, PAS_chr1-4_0198